A lipid-related gene of Rattus norvegicus (LIPID MAPS Proteome Database).

Summary: binds long chain fatty acids [RGD, Feb 2006]
Function: High specificity for fatty acids. Highest affinity for C18 chain length (By similarity)
Similarity: Belongs to the calycin superfamily. Fatty-acid binding protein (FABP) family
Subcellular Location: Cytoplasm.
KEGG pathways: PPAR signaling pathway
GO function: fatty acid binding (IDA); transporter activity (IEA)
GO process: glucose metabolic process (IEA); glucose transport (IEA); phosphatidylcholine biosynthetic process (IEA); response to wounding (IEP)
GO component: cytoplasm (IEA); extracellular vesicular exosome (IEA)
Domains: Calycin; Calycin-like; Cytosolic fatty-acid binding; Lipocalin/cytosolic fatty-acid binding domain

The entry described above is Fabp5, fatty acid binding protein 5, epidermal (Rattus norvegicus).